Ethylene biosynthesis via S-adenosyl-L-methionine in Actinidia deliciosa (Kiwi)

Class: Alkene biosynthesis

Sub-pathway: ethylene from S-adenosyl-L-methionine
Step 2 of 2: 1-aminocyclopropane-1-carboxylate oxidase, gene ACO, UniProt P31237, EC 1.14.17.4
  1-aminocyclopropane-1-carboxylate + L-ascorbate + O2 = ethene + L-dehydroascorbate + hydrogen cyanide + CO2 + 2 H2O [RHEA:23640]
  Cofactors: Fe cation
